References for The Membrane Fusion Protein (MFP) Family (TC 8.A.1)

Baranova, N. and H. Nikaido. (2002). The BaeSR two-component regulatory system activates transcription of the yegMNOB (mdtABCD) transporter gene cluster in Escherichia coli and increases its resistance to novobiocin and deoxycholate. J. Bacteriol. 184: 4168-4176.
Binet, R., S. Létoffé, J.M. Ghigo, P. Delepelaire, and C. Wandersman. (1997). Protein secretion by Gram-negative bacterial ABC exporters–a review. Gene 192: 7-11.
Borges-Walmsley, M.I., J. Beauchamp, S.M. Kelly, K. Jumel, D. Candlish, S.E. Harding, N.C. Price, and A.R. Walmsley. (2003). Identification of oligomerization and drug-binding domains of the membrane fusion protein EmrA. J. Biol. Chem. 278: 12903-12912.
Dinh, T., I.T. Paulsen, and M.H. Saier, Jr. (1994). A family of extracytoplasmic proteins that allow transport of large molecules across the outer membranes of Gram-negative bacteria. J. Bacteriol. 176: 3825-3831.
Gimmestad M., M. Steigedal, H. Ertesvag, S. Moreno, B.E. Christensen, G. Espin, and S. Valla. (2006). Identification and characterization of an Azotobacter vinelandii Type I secretion system responsible for export of the AlgE-Type Mannuronan C-5-Epimerase. J. of Bacteriol. 188(15):5551-5560.
Glaser, P., H. Sakamoto, J. Bellalou, A. Ullmann, and A. Danchin. (1988). Secretion of cyclolysin, the calmodulin-sensitive adenylate cyclase-haemolysin bifunctional protein of Bordetella pertussis. EMBO. J. 7: 3997-4004.
Gupta, A., K. Matsui, J.-F. Lo, and S. Silver. (1999). Molecular basis for resistance to silver cations in Salmonella. Nature Med. 5: 183-188.
Guthmiller, J.M., D. Kolodrubetz, and E. Kraig. (1995). Mutational analysis of the putative leukotoxin transport genes in Actinobacillus actinomycetemcomitans. Microb. Pathog. 18: 307-321.
Harley, K.T., G.M. Djordjevic, T.T. Tseng, and M.H. Saier, Jr. (2000). Membrane fusion protein homologues in Gram-positive bacteria. Mol. Microbiol. 36: 516-517.
Higgins, M.K., E. Bokma, E. Koronakis, C. Hughes, and V. Koronakis. (2004). Structure of the periplasmic component of a bacterial drug efflux pump. Proc. Natl. Acad. Sci. USA 101: 9994-9999.
Krishnamoorthy, G., E.B. Tikhonova, and H.I. Zgurskaya. (2008). Fitting periplasmic membrane fusion proteins to inner membrane transporters: mutations that enable Escherichia coli AcrA to function with Pseudomonas aeruginosa MexB. J. Bacteriol. 190: 691-698.
Lee, E.H., S.A. Hill, R. Napier, and W.M. Shafer. (2006). Integration Host Factor is required for FarR repression of the farAB-encoded efflux pump of Neisseria gonorrhoeae. Mol Microbiol. 60: 1381-1400.
Létoffé, S., P. Delepelaire, and C. Wandersman. (1996). Protein secretion in Gram-negative bacteria: assembly of the three components of ABC protein-mediated exporters is ordered and promoted by substrate binding. EMBO J. 15: 5804-5811.
Nishino, K. and A. Yamaguchi. (2001). Analysis of a complete library of putative drug transporter genes in Escherichia coli. J. Bacteriol. 183: 5803-5812.
Paulsen, I.T., J.H. Park, P.S. Choi, and M.H. Saier, Jr. (1997). A family of Gram-negative bacterial outer membrane factors that function in the export of proteins, carbohydrates, drugs and heavy metals from Gram-negative bacteria. FEMS Microbiol. Lett. 156: 1-8.
Pimenta, A.L., K. Racher, L. Jamieson, M.A. Blight, and I.B. Holland. (2005). Mutations in HlyD, part of the Type 1 translocator for hemolysin secretion, affect the folding of the secreted toxin. J. Bacteriol. 187: 7471-7480.
Shvarev, D. and I. Maldener. (2018). ATP-binding cassette transporters of the multicellular cyanobacterium Anabaena sp. PCC 7120: a wide variety for a complex lifestyle. FEMS Microbiol. Lett. 365:.
Sulavik, M.C., C. Houseweart, C. Cramer, N. Jiwani, N. Murgolo, J. Greene, B. DiDomenico, K.J. Shaw, G.H. Miller, R. Hare, and G. Shimer. (2001). Antibiotic susceptibility profiles of Escherichia coli strains lacking multidrug efflux pump genes. Antimicrob. Agents Chemother. 45: 1126-1136.
Touzé, T., J. Eswaran, E. Bokma, E. Koronakis, C. Hughes, and V. Koronakis. (2004). Interactions underlying assembly of the Escherichia coli AcrAB-TolC multidrug efflux system. Mol. Microbiol. 53: 697-706.
Van Dyk T.K., L.J. Templeton, K.A. Cantera, P.L. Sharpe, F.S. Sariaslani. (2004). Chacracterization of the Escherichia coli AaeAB efflux pump: a metabolic relief valve? Journal of Bacteriol. 186:7196-7204.
Xu, Y., M. Lee, A. Moeller, S. Song, B.Y. Yoon, H.M. Kim, S.Y. Jun, K. Lee, and N.C. Ha. (2011). Funnel-like hexameric assembly of the periplasmic adapter protein in the tripartite multidrug efflux pump in gram-negative bacteria. J. Biol. Chem. 286: 17910-17920.
Yoneyama, H., H. Maseda, H. Kamiguchi, and T. Nakae. (2000). Function of the membrane fusion protein, MexA, of the MexA, B-OprM efflux pump in Pseudomonas aeruginosa without an anchoring membrane. J. Biol. Chem. 275: 4628-4634.
Yum, S., Y. Xu, S. Piao, S.H. Sim, H.M. Kim, W.S. Jo, K.J. Kim, H.S. Kweon, M.H. Jeong, H. Jeon, K. Lee, and N.C. Ha. (2009). Crystal structure of the periplasmic component of a tripartite macrolide-specific efflux pump. J. Mol. Biol. 387: 1286-1297.
Zgurskaya, H.I., Y. Yamada, E.B. Tikhonova, Q. Ge, and G. Krishnamoorthy. (2009). Structural and functional diversity of bacterial membrane fusion proteins. Biochim. Biophys. Acta. 1794: 794-807.